RHEA:60424: valerianol synthase

Enzyme classification: EC 4.2.3.204, valerianol synthase
Equation: (2E,6E)-farnesyl diphosphate + H2O = valerianol + diphosphate
Left side:
- (2E,6E)-farnesyl diphosphate [2-trans,6-trans-farnesyl diphosphate(3−)]: CHEBI:175763; formula C15H25O7P2, charge -3; SMILES CC(C)=CCC/C(C)=C/CC/C(C)=C/COP(=O)([O-])OP(=O)([O-])[O-]
- H2O [water]: CHEBI:15377; formula H2O, charge 0; SMILES O
Right side:
- valerianol: CHEBI:143779; formula C15H26O, charge 0; SMILES C[C@@H]1CCC=C2CC[C@@H](C(C)(C)O)C[C@]21C
- diphosphate [diphosphate(3−)]: CHEBI:33019; formula HO7P2, charge -3; SMILES O=P([O-])([O-])OP(=O)([O-])O
Reaction SMILES (left to right): CC(C)=CCC/C(C)=C/CC/C(C)=C/COP(=O)([O-])OP(=O)([O-])[O-].[H]O[H]>>C[C@@H]1CCC=C2CC[C@@H](C(C)(C)O)C[C@]21C.O=P([O-])([O-])OP(=O)([O-])O
Status: approved, chemically balanced.
Cross-references: MetaCyc RXN-20455; KEGG R12456

Enzymes curated in Swiss-Prot (7 proteins, 2 organisms):
- Camellia hiemalis (Camellia): TPS1A, Valerianol synthase TPS1A (A0A348AUV5; physiological direction left-to-right; experimental; PMID:30127518); TPS1B, Valerianol synthase TPS1B (A0A348AUV6; physiological direction left-to-right; experimental; PMID:30127518); TPS1C, Valerianol synthase TPS1C (A0A348AUV7; physiological direction left-to-right; experimental; PMID:30127518); TPS1E, Valerianol synthase TPS1E (A0A348AUV9; physiological direction left-to-right; experimental; PMID:30127518); TPS1F, Valerianol synthase TPS1F (A0A348AUW0; physiological direction left-to-right; experimental; PMID:30127518); TPS1G, Valerianol synthase TPS1G (A0A348AUW1; physiological direction left-to-right; experimental; PMID:30127518)
- Camellia sinensis (Tea plant) (Thea sinensis): TPS8, Valerianol synthase TPS8 (A0A167V661; physiological direction left-to-right; experimental; PMID:30127518)

Literature: PMID:30127518
